Organism: Homo sapiens
Source: HGNC, mainclass

Members (5):
- SLC44A1, SLC44A2, SLC44A3, SLC44A4, SLC44A5

Category: Solute carrier family 44